Downstream signaling events of B Cell Receptor (BCR)

Organism: Homo sapiens
Source: Reactome R-HSA-1168372

Second messengers (calcium, diacylglycerol, inositol 1,4,5-trisphosphate, and phosphatidyinositol 3,4,5-trisphosphate) trigger signaling pathways: NF-kappaB is activated via protein kinase C beta, RAS via RasGRP proteins, NF-AT via calcineurin, and AKT via PDK1 (reviewed in Shinohara and Kurosaki 2009, Stone 2006).
References, PMID: 17052215, 19909372

Part of: B Cell Activation
Sub-pathways:
- Calcineurin activates NFAT
- Activation of NF-kappaB in B cells
- Activation of RAS in B cells

Members (sub-pathways included) (68): ADRM1, BCL10, BTRC, CALM1, CARD11, CHUK, CUL1, FBXW11, FKBP1A, HRAS, IKBKB, IKBKG, KRAS, MALT1, MAP3K7, NFATC1, NFATC2, NFATC3, NFKB1, NFKBIA, NFKBIB, NFKBIE, NRAS, PPIA, PPP3CA, PPP3CB, PPP3R1, PRKCB, PSMA1, PSMA2, PSMA3, PSMA4, PSMA5, PSMA6, PSMA7, PSMB1, PSMB2, PSMB3, PSMB4, PSMB5, PSMB6, PSMB7, PSMC1, PSMC2, PSMC3, PSMC4, PSMC5, PSMC6, PSMD1, PSMD11, PSMD12, PSMD13, PSMD14, PSMD2, PSMD3, PSMD6, PSMD7, PSMD8, RASGRP1, RASGRP3, REL, RELA, RPS27A, SEM1, SKP1, UBA52, UBB, UBC